Curated chemical-gene interactions, Comparative Toxicogenomics Database
Organism: organism not stated

Effects on cell and tissue processes:
- the compound inhibits the reaction [Hydrogen Peroxide results in increased cellular response to reactive oxygen species], in Astrocytes, Cells, Cultured (PMID 17659841)

Compound: ginsenoside Rd (MeSH C049863)
